Organism: Homo sapiens
Source: TCDB, family

Members (2):
- PIGR, TREM2

Category: Triggering Receptor Expressed on Myeloid Cells 2 (TREM2)